propene degradation (MetaCyc pathway; reactions matched in BKMS-react)

1. propene + NADH + H+ + O2 = 1,2-epoxypropane + NAD+ + H2O
   enzyme: assimilatory dimethylsulfide S-monooxygenase (EC 1.14.13.245); methane monooxygenase (soluble) (EC 1.14.13.25); alkene monooxygenase (EC 1.14.13.69)
   note: The stereospecifity of the epoxypropane formed is 95% (R).   see R05730 ((S)-formed); natural substrates
   ids: KEGG R05729,R07194; MetaCyc 1.14.13.69-RXN,RXN-9957; BRENDA BR29145
2. 2-mercaptoethanesulfonate + acetoacetate + NADP+ = 2-(2-oxopropylthio)ethanesulfonate + CO2 + NADPH + H+
   enzyme: 2-oxopropyl-CoM reductase (carboxylating) (EC 1.8.1.5)
   note: natural substrates
   ids: KEGG R05713; MetaCyc 1.8.1.5-RXN; BRENDA BR29460
3. 2-(R)-hydroxypropyl-CoM + NAD+ = 2-oxopropyl-CoM + NADH + H+
   enzyme: 2-(R)-hydroxypropyl-CoM dehydrogenase (EC 1.1.1.268); 2-(S)-hydroxypropyl-CoM dehydrogenase (EC 1.1.1.269)
   note: natural substrates
   ids: KEGG R05689; MetaCyc 1.1.1.268-RXN; BRENDA BR36714
4. (2S)-2-hydroxypropyl-CoM + NAD+ = 2-oxopropyl-CoM + NADH + H+
   enzyme: 2-(R)-hydroxypropyl-CoM dehydrogenase (EC 1.1.1.268); 2-(S)-hydroxypropyl-CoM dehydrogenase (EC 1.1.1.269)
   note: natural substrates
   ids: KEGG R05690; MetaCyc 1.1.1.269-RXN; BRENDA BR36715
5. (R)-2-hydroxypropyl-CoM = (R)-1,2-epoxypropane + HS-CoM
   enzyme: 2-hydroxypropyl-CoM lyase (EC 4.4.1.23)
   note: (S)-form (see R05762); natural substrates
   ids: KEGG R05761; MetaCyc 4.2.99.19-RXN; BRENDA BR36963
6. (S)-2-hydroxypropyl-CoM = (S)-1,2-epoxypropane + HS-CoM
   enzyme: 2-hydroxypropyl-CoM lyase (EC 4.4.1.23)
   note: (R)-form (see R05761); natural substrates
   ids: KEGG R05762; MetaCyc RXN-8805; BRENDA BR49522
7. Propylene + NADH + H+ + Oxygen <=> (S)-1,2-Epoxypropane + NAD+ + H2O
   enzyme: alkene monooxygenase (EC 1.14.13.69)
   note: The stereospecifity of the epoxypropane formed is 5% (S).   see R05729 ((R)-formed); The enzyme from Xanthobacter sp. strain Py2 is a multicomponent enzyme comprising (1) an NADH reductase, which provides the reductant for O(2) activation; (2) a Rieske-type ferredoxin, which is an electron-transfer protein; (3) an oxygenase, which contains the catalytic centre for alkene epoxidation and 4) a small protein of unknown function that is essential for activity.; natural substrates
   ids: KEGG R05730; MetaCyc RXN-8806
Gene names in square brackets are Swiss-Prot proteins with that EC number.